Organism: Streptococcus pyogenes serotype M4 (strain MGAS10750)

Sub-pathway: CoA from (R)-pantothenate
Step 1 of 5: Pantothenate kinase, gene coaA (MGAS10750_Spy1094), UniProt Q1J6D9, EC 2.7.1.33
  (R)-pantothenate + ATP = (R)-4'-phosphopantothenate + ADP + H(+) [RHEA:16373]
  Location: Cytoplasm
  Evidence for the pathway: by sequence model
Step 4 of 5: Phosphopantetheine adenylyltransferase, gene coaD (MGAS10750_Spy1374), UniProt Q1J5R2, EC 2.7.7.3
  (R)-4'-phosphopantetheine + ATP + H(+) = 3'-dephospho-CoA + diphosphate [RHEA:19801]
  Cofactors: Mg(2+)
  Location: Cytoplasm
  Evidence for the pathway: by sequence model

Pathway: coenzyme A biosynthesis (cofactor biosynthesis) in Streptococcus pyogenes serotype M4 (strain MGAS10750).
